Role of MurG in Biosynthetic pathway of Peptidoglycan in S
MurG as a potential target of quercetin in Staphylococcus aureus supported by evidence from subtractive proteomics and molecular dynamics. Dweipayan Goswami, et al. Sci Rep. 2025;15(NA). PMC11873250, F3

(a) Role of MurG in Biosynthetic pathway of Peptidoglycan in S. aureus (b) Structural Alignment of MurG (AF-Q6GGZ0 from AlphaFold-2) with 8SFW (from PDB), suggestive of structural similarity amongst both proteins. This image was made with BioRender (https://biorender.com/)

Automatic matches of the figure's words to Homo sapiens gene names (unchecked): DOCK3, PEBP1, PKD1, MED1, PPBP, CAVIN4, TRIM54, FUZ, CTD
